dehydroepiandrosterone (Homo sapiens): relations recorded in Comparative Toxicogenomics Database

dehydroepiandrosterone is produced from 17alpha-hydroxypregnenolone [PMID 7578007, 7893148, 9536209, 9931027, 10049998, 10406467 and 1 more].